Pathway figure: The angiotensin-converting enzyme 2 (ACE2) signalling pathway involved in SARS-CoV-induced CCL2 expression
Paper: Recent progress in understanding 2019 novel coronavirus (SARS-CoV-2) associated with human respiratory disease: detection, mechanisms and treatment. Shuntong Kang, et al. Int J Antimicrob Agents. 2020 May;55(5):105950-105950. PMC7118423, F2
Candidate Homo sapiens genes, from OCR of the figure and alias matching: CCL2, ACE, ACE2

Caption: Model of the angiotensin-converting enzyme 2 (ACE2) signalling pathway involved in SARS-CoV-induced CCL2 expression. Infection of lung epithelial cells with SARS-CoV induces casein kinase II (CK II)-mediated phosphorylation of the ACE2 receptor, leading to activation of ERK1/2 and AP-1 and upregulation of CCL2. The elevated level of CCL2 protein detected in the sera of SARS-CoV-infected patients may account for the development of lung fibrosis. Figure was modified from Chen et al. . SARS-CoV, severe acute respiratory syndrome coronavirus; CCL2, chemokine (C-C motif) ligand 2.
